# SETD1A (SET domain containing 1A, histone lysine methyltransferase)

Organism: Homo sapiens
Source: CollecTRI2
Regulator class: candidate transcription cofactor
Content: signed links from curated resources and from text mining of abstracts (ExTRI2); counts in brackets are statements of an increase or a decrease

Activated targets (51):
- WTAP (WT1 associated protein): ExTRI2 (2 up, 0 down); PMID 37231753
- POU5F1 (POU class 5 homeobox 1): ExTRI2; PMID 32629770
- MMP2 (matrix metallopeptidase 2): ExTRI2 (2 up, 0 down); PMID 28385531
- LAMC2 (laminin subunit gamma 2): ExTRI2; PMID 34720086
- NRG1 (neuregulin 1): ExTRI2; PMID 36707514
- NOS2 (nitric oxide synthase 2): ExTRI2 (2 up, 0 down); PMID 20862685
- SKP2 (S-phase kinase associated protein 2): ExTRI2; PMID 31253781
- PTGS2 (prostaglandin-endoperoxide synthase 2): ExTRI2 (3 up, 0 down); PMID 20862685
- BRCA1 (BRCA1 DNA repair associated): ExTRI2; PMID 18765639
- EZH2 (enhancer of zeste 2 polycomb repressive complex 2 subunit): ExTRI2 (2 up, 0 down); PMID 34645486
- FOXP1 (forkhead box P1): ExTRI2; PMID 29262329
- PFKFB3 (6-phosphofructo-2-kinase/fructose-2,6-biphosphatase 3): ExTRI2 (2 up, 0 down); PMID 32291851
- HOXC-AS3 (HOXC cluster antisense RNA 3): ExTRI2 (2 up, 0 down); PMID 37548102
- AKT1 (AKT serine/threonine kinase 1): ExTRI2; PMID 36475064
- VIM (vimentin): ExTRI2; PMID 34164392
- LDHA (lactate dehydrogenase A): ExTRI2; PMID 32291851
- IL1B (interleukin 1 beta): ExTRI2; PMID 10899837
- MYC (MYC proto-oncogene, bHLH transcription factor): ExTRI2; PMID 16510874, 18765639
- HBB (hemoglobin subunit beta): ExTRI2; PMID 27141965
- TOP1 (DNA topoisomerase I): ExTRI2; PMID 34023776
- SNAI1 (snail family transcriptional repressor 1): ExTRI2; PMID 34164392
- CDC7 (cell division cycle 7): ExTRI2; PMID 34023776
- TNF (tumor necrosis factor): ExTRI2; PMID 10899837
- KLF4 (KLF transcription factor 4): ExTRI2 (2 up, 0 down); PMID 29940355, 37821650
- YAP1 (Yes1 associated transcriptional regulator): ExTRI2; PMID 32918976
- MET (MET proto-oncogene, receptor tyrosine kinase): ExTRI2; PMID 34795238
- FOXM1 (forkhead box M1): ExTRI2 (2 up, 0 down); PMID 32629770
- HEY1 (hes related family bHLH transcription factor with YRPW motif 1): ExTRI2; PMID 36707804
- SOX2 (SRY-box transcription factor 2): ExTRI2; PMID 35966598
- RUVBL1 (RuvB like AAA ATPase 1): ExTRI2; PMID 36271761
- HIF1A (hypoxia inducible factor 1 subunit alpha): ExTRI2; PMID 32291851
- PKM (pyruvate kinase M1/2): ExTRI2; PMID 32291851
- SOD1 (superoxide dismutase 1): ExTRI2; PMID 37548102
- NOTCH1 (notch receptor 1): ExTRI2; PMID 37821650
- PPP3CA (protein phosphatase 3 catalytic subunit alpha): ExTRI2; PMID 34720086
- HMGCR (3-hydroxy-3-methylglutaryl-CoA reductase): ExTRI2 (2 up, 0 down); PMID 23382196
- CDH2 (cadherin 2): ExTRI2; PMID 34164392
- SLC2A1 (solute carrier family 2 member 1): ExTRI2; PMID 32291851
- ESR1 (estrogen receptor 1): ExTRI2 (2 up, 0 down); PMID 31897900
- FN1 (fibronectin 1): ExTRI2; PMID 34164392
- NEAT1 (nuclear paraspeckle assembly transcript 1): ExTRI2 (2 up, 0 down); PMID 34645486
- HEY2 (hes related family bHLH transcription factor with YRPW motif 2): ExTRI2; PMID 36707804
- CTNNB1 (catenin beta 1): ExTRI2; PMID 28515277
- IL6 (interleukin 6): ExTRI2; PMID 10899837
- HK2 (hexokinase 2): ExTRI2 (2 up, 0 down); PMID 32291851
- HES1 (hes family bHLH transcription factor 1): ExTRI2; PMID 36707804
- CSF1 (colony stimulating factor 1): ExTRI2 (2 up, 0 down); PMID 30317027
- HEYL (hes related family bHLH transcription factor with YRPW motif like): ExTRI2; PMID 36707804
- HOXB4 (homeobox B4): ExTRI2; PMID 23754954
- SLC16A3 (solute carrier family 16 member 3): ExTRI2; PMID 32291851
- HSF2 (heat shock transcription factor 2): ExTRI2 (2 up, 0 down); PMID 26478434

Repressed targets (7):
- GPX4 (glutathione peroxidase 4): ExTRI2 (1 up, 1 down); PMID 37231753, 37548102
- TP53 (tumor protein p53): ExTRI2; PMID 26865005
- PTGDR (prostaglandin D2 receptor): ExTRI2; PMID 35354145
- LRG1 (leucine rich alpha-2-glycoprotein 1): ExTRI2 (0 up, 2 down); PMID 31552595
- CDH1 (cadherin 1): ExTRI2; PMID 34164392
- BTG2 (BTG anti-proliferation factor 2): ExTRI2; PMID 26394836
- SETD1B (SET domain containing 1B, histone lysine methyltransferase): ExTRI2; PMID 17355966

Targets with no sign in the literature, given a positive sign by the database's default rules (16):
- AR (androgen receptor): ExTRI2; PMID 33050986
- BIRC5 (baculoviral IAP repeat containing 5): ExTRI2; PMID 21123813
- CCNK (cyclin K): ExTRI2; PMID 29474905
- EDN1 (endothelin 1): ExTRI2; PMID 25814673
- HDAC1 (histone deacetylase 1): ExTRI2; PMID 24948597
- HDAC2 (histone deacetylase 2): ExTRI2; PMID 24948597
- NEURL4 (neuralized E3 ubiquitin protein ligase 4): ExTRI2; PMID 31197650
- PAX5 (paired box 5): ExTRI2; PMID 25550471
- PROX1 (prospero homeobox 1): ExTRI2; PMID 34492084
- RASSF10 (Ras association domain family member 10): ExTRI2; PMID 29490266
- TAL1 (TAL bHLH transcription factor 1, erythroid differentiation factor): ExTRI2; PMID 23698277
- THBD (thrombomodulin): ExTRI2; PMID 29940355
- TWSG1 (twisted gastrulation BMP signaling modulator 1): ExTRI2; PMID 34440355
- UHRF1 (ubiquitin like with PHD and ring finger domains 1): ExTRI2; PMID 33938913
- USP39 (ubiquitin specific peptidase 39): ExTRI2; PMID 31197650
- ZEB1 (zinc finger E-box binding homeobox 1): ExTRI2; PMID 31552595
